Pathway figure: Mechanistic model of enhanced activation induced by the E545K mutation in p110A
Paper: PTEN and the PI3-Kinase Pathway in Cancer. Nader Chalhoub, et al. Annu Rev Pathol. ;4:127-150. PMC2710138, Figure 4

Caption: Mechanistic model of enhanced activation induced by the E545K mutation in p110α. Based on the crystal structure of p110α, the following model has been proposed. The wild-type catalytic p110α subunit is stabilized by binding to the p85α-regulatory subunit through its p85 binding domain (BD). In addition, its activity is maintained at a low state through interaction of its negatively charged helical domain with the positively charged N-terminal inter-Src homology 2 (nSH2) domain of p85α. Receptor tyrosine kinase (RTK) activation and its subsequent phosphorylation recruits the p85α/p110α complex to the membrane, causing conformational changes that relieve the charge-inhibitory interactions of p85α on p110α and lead to high transitional p110α activity. In the presence of the E545K mutation, the negative charge is converted to a positive charge, resulting in the abrogation of the p85α/p110α charge-inhibitory interactions, sustained p110α activity at the membrane, and ultimately delayed dissociation of the p85α subunit from the phospho-RTK. Abbreviations: cSH2, C-terminal inter-Src homology 2; iSH2, inter-Src homology 2; PI3K, phosphatidylinositol 3—kinase; PIP2, phosphatidylinositol-4,5-bisphosphate; PIP3, phosphatidylinositol-3,4,5-trisphosphate. Adapted from Lee et al. (31a).
